A compound

## Properties
  Formula: C15H12O6
  Exact mass: 288.0634
  Mol weight: 288.25

## Classification
  Phytochemical compounds > Phenylpropanoids > Coumarins > Coumarins

The compound described above: Micromelin
KEGG compound C09277

## Cross-references
  CAS: 15085-71-9
  PubChem: 11468
  KNApSAcK: C00002484
  NIKKAJI: J243.836D
